Relations of Homo sapiens EIF4HP2 in Comparative Toxicogenomics Database, through Pathway Commons

EIF4HP2 is affected by acrylamide [PMID 32763439]; aristolochic acid A [PMID 33212167]; sodium arsenite [PMID 34032870].